Curated chemical-gene interactions, Comparative Toxicogenomics Database
Organism: Rattus norvegicus

The compound results in increased expression of protein:
- Hsp90b1, Xbp1 (PMID 17567590)

The compound results in decreased expression of mRNA:
- Rnd1, Spp1 (PMID 23558518)

The compound results in increased expression of mRNA:
- Serpine1 (PMID 23558518)
- Xbp1 (PMID 17567590)

The compound results in decreased activity of protein:
- Capn2 (PMID 17567590)

The compound results in decreased expression of protein:
- Capn2 (PMID 17567590)

Interactions in context:
- [4-nitrophenol co-treated with the compound co-treated with 4-nitroaniline] results in increased expression of ALB protein (PMID 20429802)
- the compound results in increased activity of and results in increased cleavage of CASP12 protein (PMID 17567592)
- the compound results in increased cleavage of and results in increased activity of CASP12 protein (PMID 17567590)
- PD 150606 inhibits the reaction [the compound results in increased activity of and results in increased cleavage of CASP12 protein] (PMID 17567592)
- PD 150606 inhibits the reaction [the compound results in increased expression of XBP1 protein] (PMID 17567592)

Effects on cell and tissue processes:
- the compound results in increased cell death, in Kidney Cortex (PMID 16343575)
- Pyruvic Acid inhibits the reaction [the compound results in increased cell death], in Kidney Cortex (PMID 16343575)
- the compound inhibits the reaction [[Flavin Mononucleotide co-treated with Sodium Chloride co-treated with Edetic Acid co-treated with ammonium ferrous sulfate co-treated with NADP metabolite co-treated with Enzymes and Coenzymes] results in increased lipid oxidation] (PMID 106178)
- the compound inhibits the reaction [[[Flavin Mononucleotide co-treated with Sodium Chloride co-treated with Edetic Acid co-treated with ammonium ferrous sulfate co-treated with NADP metabolite co-treated with Enzymes and Coenzymes] results in increased lipid oxidation] which results in increased abundance of Malondialdehyde] (PMID 106178)
- the compound results in increased positive regulation of cell death, in Kidney Cortex, Cells, Cultured (PMID 25446496)
- the compound results in increased response to oxidative stress, in Kidney Cortex (PMID 16343575)
- Pyruvic Acid inhibits the reaction [the compound results in increased response to oxidative stress], in Kidney Cortex (PMID 16343575)

Compound: 4-aminophenol (MeSH C026729)
